Predicted human protein complexes, hu.MAP 2.0, confidence level 4 of 5 (1 is the highest)

Complex 06051: NFATC2IP, TCEA1, DLG3, BROX
Complex 06060: INO80B, INO80E, INO80D, INO80C, INO80, NFRKB, ACTR5, UCHL5, ACTR8, TFPT
Complex 06063: UBE2N, CROT, PTPA
Complex 06066: PPP1R1A, TNN
Complex 06067: YEATS4, H2BC13, ZNHIT1, ACTR6, JAZF1, SRCAP, H2BC1, H2AZ1
Complex 06069: MSANTD4, RALBP1, REPS2, REPS1, AAK1, SKI
Complex 06070: NT5C3A, UCHL3
Complex 06072: ZFC3H1, CCSER1, TBC1D1, SMYD2, SLBP
Complex 06078: C5orf24, PKNOX2, STRADA, CHFR, DTX3
Complex 06080: SPECIALin_UniProt_but_no_gene, MOCS2
Complex 06084: SPTBN4, HOMER2, HOMER1, HOMER3, TRAF5, FRYL
Complex 06086: PDHA1, PDHB, PDK3, PDHX, DLAT
Complex 06087: SPACA3, AADAT
Complex 06091: HBA1;HBA2, UPF3A, HBB, HBD, CA1
Complex 06099: FAM168B, RBFOX2, RBMS2, COPRS, RBMS1, PRMT5
Complex 06100: CCDC33, CENPF
Complex 06103: IREB2, TRPM7, CNNM1, ARL15
Complex 06106: SMG5, SMG7
Complex 06108: CCDC102B, SH2B1, CROCC, XBP1, USF2
Complex 06113: CEP162, SYBU, SNPH
Complex 06118: RABGAP1, ANKHD1, NPRL3, HOXC4
Complex 06120: SLC22A16, PDHA2, APBA3, ACSM1, NFX1
Complex 06122: DUSP22, DIABLO, BIRC7, BIRC2, XIAP
Complex 06123: ENTREP3, HECW1, SMO
Complex 06129: SLC30A9, COX4I1, COX5A, SRPRA
Complex 06130: SRSF12, SRSF8, USP9Y, CLK1, CLK2, CLK3
Complex 06132: SLC30A3, DNAJA3, THBS3, THBS4
Complex 06133: BBC3, MCL1, BAX
Complex 06136: RNF146, PARP2, CHD1L
Complex 06139: LRRC47, NMT1
Complex 06146: DDX19A, MIF4GD, DDX25, HOOK1, CTIF
Complex 06148: METTL14, METTL3, RBM15B
Complex 06152: WDR18, ISCA1, TEX10, PELP1, SENP3, LAS1L, NOL9
Complex 06154: SMYD3, MYLK4, AGO3, HSP90AA5P, HSP90AB2P, HSP90AB3P, HSP90AB4P
Complex 06158: ZC3H18, YTHDC1, TOPORS, FNBP4, RBBP6
Complex 06159: GTF2H2C;GTF2H2C_2, GTF2H4, GTF2H5, GTF2H2, GTF2H1, GTF2H3, ERCC3, PTS, GTF2H2C
Complex 06160: ANAPC2, GNPTG
Complex 06166: STK32C, SMYD3, MYLK4, PSKH2, HSP90AA5P, HSP90AB4P
Complex 06171: CPLANE2, WDPCP, INTU, FUZ
Complex 06176: PRKDC, ECPAS, ARMC6, GCN1, XPO1